A compound

Properties:
Formula: C18H30O4
Exact mass: 310.2144
Mol weight: 310.43

Reactions:
(9Z,12Z,15Z)-Octadecatrienoic acid + Oxygen <=> this compound (R07864, EC 1.13.11.12)
this compound <=> 9,10-EOT + H2O (R07865, EC 4.2.1.92)
this compound <=> Colnelenic acid + H2O (R07867, EC 4.2.1.121)
this compound <=> 9-Oxononanoic acid + 3,6-Nonadienal (R07868)

Pathways:
alpha-Linolenic acid metabolism (map00592)
Biosynthesis of secondary metabolites (map01110)

Classification:
Lipids > FA  Fatty acyls > FA02 Octadecanoids > FA0200 Other Octadecanoids

The compound described above: 9(S)-HPOT
KEGG compound C16321
Also called: (10E,12Z,15Z)-(9S)-9-Hydroperoxyoctadeca-10,12,15-trienoic acid; 9(S)-HpOTrE; (9S,10E,12Z,15Z)-9-Hydroperoxy-10,12,15-octadecatrienoate

Cross-references:
CAS: 111004-08-1
PubChem: 47205629
ChEBI: 60961 60962
LIPIDMAPS: LMFA02000018
J-GLOBAL: J466.508B
